MNXR147634: acyl-CoA:retinol O-acyltransferase

Reaction: all-trans-retinol + Acyl-CoA = CoA + Retinyl ester
Not balanced or not checked.
Compounds:
- all-trans-retinol (MNXM1363773; chebi:17336), C20H30O, charge 0, SMILES CC1=C(/C=C/C(C)=C/C=C/C(C)=C/CO)C(C)(C)CCC1
- Acyl-CoA (MNXM729259; keggC:C00040), C22H35N7O17P3S*, charge 0, SMILES [*]C(=O)SCCNC(=O)CCNC(=O)[C@H](O)C(C)(C)COP(=O)(O)OP(=O)(O)OC[C@H]1O[C@@H](N2C=NC3=C2N=CN=C3N)[C@H](O)[C@@H]1OP(=O)(O)O
- CoA (MNXM727276; chebi:57287), C21H32N7O16P3S, charge -4, SMILES CC(C)(COP(=O)([O-])OP(=O)([O-])OC[C@H]1O[C@@H](N2C=NC3=C2N=CN=C3N)[C@H](O)[C@@H]1OP(=O)([O-])[O-])[C@@H](O)C(=O)NCCC(=O)NCCS
- Retinyl ester (MNXM728435; keggC:C02075), C21H29O2*, charge 0, SMILES [*]C(=O)OC/C=C(C)/C=C/C=C(C)/C=C/C1=C(C)CCCC1(C)C
EC numbers: 2.3.1.76 (retinol O-fatty-acyltransferase)

The same reaction in each source database:
- KEGG R02366 (acyl-CoA:retinol O-acyltransferase): Acyl-CoA + Retinol <=> CoA + Retinyl ester
